Differential expression of proteins in the dorsal hippocampus generates specific network interactomes in ENT1−/− mice
Label-Free Neuroproteomics of the Hippocampal-Accumbal Circuit Reveals Deficits in Neurotransmitter and Neuropeptide Signaling in Mice Lacking Ethanol-Sensitive Adenosine Transporter. Alfredo Oliveros, et al. J Proteome Res. 2017 Apr 7;16(4):1445-1459. PMC5384880, F4

Differential expression of proteins in the dorsal hippocampus generates specific network interactomes in ENT1−/− mice. (A) Top protein network interactome generated from focus and reference proteins identified in the dHip of ENT1−/− relative to WT mice. (B) Top protein network interactome generated from focus and reference proteins identified in the NAc of ENT1−/− relative to ENT1+/+ mice. Red and green intensities indicate upregulated and downregulated protein expression, respectively. Gray indicates protein was detected but did not meet focus protein threshold criteria. Light green indicates proteins that were underwent validation analysis in this brain region. White proteins are imputed by Ingenuity Pathway Analysis to interact with proteins in network. Solid line and dashed line indicate a direct or indirect interaction, respectively. dHip, dorsal hippocampus; NAc, nucleus accumbens.

Automatic matches of the figure's words to Homo sapiens gene names (unchecked): WIPF3, GAS7, ARPC2, ARPC5, VAMP1, PAFAH1B3, VAPB, MPP2, WASF1, AKAP7, ARL15, IQGAP2, NDUFS2, CSRP1, MBP, BASP1, PYGM, S100B, NEFH, NEFL, PPP3CB, PPP3CA, MAOB, NDUFB4, NEFM, INA, COXFA4, CACNG8, PPP3R1, GAD2, NCAM2, SERPINH1, L1CAM, GRIA2, HPCAL1, SLC32A1, COX6C, SLC6A11
